SCRT2: pathway-derived functional interactions
Reactome functional interaction network. Organism: Homo sapiens.

SCRT2 is acted on by [expression control] MAFF, MAFK, REST.